Mir187 (MGI:MGI:2676851)
GO-CAM causal activity model. Organism: Mus musculus.

Annotated activities:
- Mir187 acts causally upstream of or within long-term synaptic potentiation [PMID 25858512]